N-acetylglucosamine-6-sulfatase
EC 3.1.6.14
Class: Hydrolases > Acting on ester bonds > Sulfuric-ester hydrolases
Systematic name: N-acetyl-D-glucosamine-6-sulfate 6-sulfohydrolase
Also called: chondroitinsulfatase; O,N-disulfate O-sulfohydrolase; acetylglucosamine 6-sulfatase; N-acetylglucosamine 6-sulfate sulfatase; acetylglucosamine 6-sulfatase; 2-acetamido-2-deoxy-D-glucose 6-sulfate sulfatase

Reaction
  Hydrolysis of the 6-sulfate groups of the N-acetyl-D-glucosamine 6-sulfate units of heparan sulfate and keratan sulfate

Reactions in KEGG
  G13073 + H2O <=> G13074 + Sulfate (R07808)
  G09660 + H2O <=> G02632 + Sulfate (R07819)

Pathways
  Glycosaminoglycan degradation (map00531)
  Metabolic pathways (map01100)

Comment
  May be identical with EC 3.1.6.11 disulfoglucosamine-6-sulfatase.

Orthologs
  N-acetylglucosamine-6-sulfatase (GNS, K01137): human GNS

History
  EC 3.1.6.14 created 1984

References
  Basner R et al. N-Acetylglucosamine-6-sulfate sulfatase from human urine. J Biol Chem 254:1151-8 (1979) PMID:762121
  Kresse H et al. Liberation of N-acetylglucosamine-6-sulfate by human beta-N-acetylhexosaminidase A. J Biol Chem 256:12926-32 (1981) PMID:6458607
  Weissmann B et al. A glucosamine O,N-disulfate O-sulfohydrolase with a probable role in mammalian catabolism of heparan sulfate. Biochem Biophys Res Commun 97:827-33 (1980) PMID:6451222
